Members of one enzyme class:

- Phosphorus-oxygen lyases

These make up enzyme class EC 4.6.-.-: Lyases > Phosphorus-oxygen lyases.
